EC 3.5.1.137: N-methylcarbamate hydrolase

Reaction catalysed:
- an N-methyl carbamate ester + H2O + H(+) = an alcohol + methylamine + CO2
Other names: carbaryl hydrolase; carbofuran hydrolase
Comments:
- The enzyme catalyzes the first step in the degradation of several carbamate insecticides such as carbaryl, carbofuran, isoprocarb, propoxur, aldicarb and oxamyl.
- It catalyzes the cleavage of the ester bond to release N-methylcarbamate, which spontaneously hydrolyzes to methylamine and CO2.
- The enzymes from several Gram-negative bacteria were shown to be located in the periplasm.
Class: Hydrolases (EC 3.-.-.-) > Acting on carbon-nitrogen bonds, other than peptide bonds (EC 3.5.-.-) > In linear amides (EC 3.5.1.-)
Rhea reactions: an N-methyl carbamate ester + H2O + H(+) = an alcohol + methylamine + CO2 (RHEA:74171); carbofuran + H2O + H(+) = 2,2-dimethyl-2,3-dihydro-1-benzofuran-7-ol + methylamine + CO2 (RHEA:74191)
